Reaction class: R-R:*-O1a:*-*
KEGG reaction class RC02362 (atom-type changes at the reaction centre, the different atoms and the matched atoms)

## Substrate-product pairs
- ROH / Alkane

## Reactions
- [Reduced NADPH---hemoprotein reductase] + Alkane + Oxygen <=> [Oxidized NADPH---hemoprotein reductase] + ROH + H2O (R04122)
- Alkane + Hydrogen peroxide <=> ROH + H2O (R09507)
